Reaction catalysed:
- sn-glycerol 3-phosphate + NAD(+) = dihydroxyacetone phosphate + NADH + H(+)
- sn-glycerol 3-phosphate + NADP(+) = dihydroxyacetone phosphate + NADPH + H(+)
Rhea reactions: sn-glycerol 3-phosphate + NAD(+) = dihydroxyacetone phosphate + NADH + H(+) (RHEA:11092); sn-glycerol 3-phosphate + NADP(+) = dihydroxyacetone phosphate + NADPH + H(+) (RHEA:11096)
Pathways recorded on its proteins:
- Membrane lipid metabolism; glycerophospholipid metabolism (592)

- Limosilactobacillus reuteri subsp. reuteri (strain JCM 1112) (Lactobacillus reuteri): gpsA (B2G5Z4)
- Listeria innocua serovar 6a (strain ATCC BAA-680 / CLIP 11262): gpsA (Q92A72)
- Listeria monocytogenes serotype 4a (strain HCC23): gpsA (B8DBZ0)
- Listeria monocytogenes serotype 4b (strain CLIP80459): gpsA (C1KWN6)
- Listeria monocytogenes serotype 4b (strain F2365): gpsA (Q71Y79)
- Listeria monocytogenes serovar 1/2a (strain ATCC BAA-679 / EGD-e): gpsA (Q8Y5W9)
- Listeria welshimeri serovar 6b (strain ATCC 35897 / DSM 20650 / CCUG 15529 / CIP 8149 / NCTC 11857 / SLCC 5334 / V8): gpsA (A0AK48)
- Lysinibacillus sphaericus (strain C3-41): gpsA (B1HT97)
- Macrococcoides caseolyticum (strain JCSC5402) (Macrococcus caseolyticus): gpsA (B9E6L4)
- Malacoplasma penetrans (strain HF-2) (Mycoplasma penetrans): gpsA (Q8EWH5)
- Mannheimia succiniciproducens (strain KCTC 0769BP / MBEL55E): gpsA (Q65QE0)
- Maricaulis maris (strain MCS10) (Caulobacter maris): gpsA (Q0ATQ3)
- Maridesulfovibrio salexigens (strain ATCC 14822 / DSM 2638 / NCIMB 8403 / VKM B-1763) (Desulfovibrio salexigens): gpsA (C6BYZ0)
- Mesoplasma florum (strain ATCC 33453 / NBRC 100688 / NCTC 11704 / L1) (Acholeplasma florum): gpsA (Q6F1R6)
- Mesorhizobium japonicum (strain LMG 29417 / CECT 9101 / MAFF 303099) (Mesorhizobium loti (strain MAFF 303099)): gpsA (P58142)
- Methanothermobacter thermautotrophicus (strain ATCC 29096 / DSM 1053 / JCM 10044 / NBRC 100330 / Delta H) (Methanobacterium thermoautotrophicum): gpsA (O26468)
- Methylibium petroleiphilum (strain ATCC BAA-1232 / LMG 22953 / PM1): gpsA (A2SDP0)
- Methylobacillus flagellatus (strain ATCC 51484 / DSM 6875 / VKM B-1610 / KT): gpsA (Q1GZ87)
- Methylobacterium radiotolerans (strain ATCC 27329 / DSM 1819 / JCM 2831 / NBRC 15690 / NCIMB 10815 / 0-1): gpsA (B1M7L6)
- Methylococcus capsulatus (strain ATCC 33009 / NCIMB 11132 / Bath): gpsA (Q604K1)
- Moorella thermoacetica (strain ATCC 39073 / JCM 9320): gpsA (Q2RIV6)
- Mycobacterium avium (strain 104): gpsA (A0QLB8)
- Mycobacterium bovis (strain ATCC BAA-935 / AF2122/97): gpsA1 (P64189), gpsA2 (P59961)
- Mycobacterium leprae (strain TN): gpsA (Q9CBR9)
- Mycobacterium tuberculosis (strain ATCC 25618 / H37Rv): gpsA1 (P9WN75), gpsA2 (P9WN77)
- Mycobacterium tuberculosis (strain CDC 1551 / Oshkosh): gpsA1 (P9WN74), gpsA2 (P9WN76)
- Mycolicibacterium paratuberculosis (strain ATCC BAA-968 / K-10) (Mycobacterium paratuberculosis): gpsA1 (P61743), gpsA2 (P61744)
- Mycoplasma mobile (strain ATCC 43663 / 163K / NCTC 11711) (Mesomycoplasma mobile): gpsA (Q6KHG2)
- Myxococcus xanthus (strain DK1622): gpsA (Q1DCL2)
- Neisseria gonorrhoeae (strain ATCC 700825 / FA 1090): gpsA (Q5F5A8)
- Neisseria gonorrhoeae (strain NCCP11945): gpsA (B4RQK9)
- Neisseria meningitidis serogroup A / serotype 4A (strain DSM 15465 / Z2491): gpsA (Q9JWH0)
- Neisseria meningitidis serogroup B (strain ATCC BAA-335 / MC58): gpsA (Q9JXG6)
- Neisseria meningitidis serogroup C (strain 053442): gpsA (A9M084)
- Neisseria meningitidis serogroup C / serotype 2a (strain ATCC 700532 / DSM 15464 / FAM18): gpsA (A1KWD9)
- Nitratidesulfovibrio vulgaris (strain ATCC 29579 / DSM 644 / CCUG 34227 / NCIMB 8303 / VKM B-1760 / Hildenborough) (Desulfovibrio vulgaris): gpsA (P61739)
- Nitratidesulfovibrio vulgaris (strain DP4) (Desulfovibrio vulgaris): gpsA (A1V9Y4)
- Nitratiruptor sp. (strain SB155-2): gpsA (A6Q3B2)
- Nitrobacter hamburgensis (strain DSM 10229 / NCIMB 13809 / X14): gpsA (Q1QQP7)
- Nitrobacter winogradskyi (strain ATCC 25391 / DSM 10237 / CIP 104748 / NCIMB 11846 / Nb-255): gpsA (Q3SVF5)
- Nitrosococcus oceani (strain ATCC 19707 / BCRC 17464 / JCM 30415 / NCIMB 11848 / C-107): gpsA (Q3JF19)
- Nitrosomonas europaea (strain ATCC 19718 / CIP 103999 / KCTC 2705 / NBRC 14298): gpsA (Q82SU6)
- Nitrosomonas eutropha (strain DSM 101675 / C91 / Nm57): gpsA (Q0AIA0)
- Nitrosospira multiformis (strain ATCC 25196 / NCIMB 11849 / C 71): gpsA (Q2Y9Z2)
- Nocardia farcinica (strain IFM 10152): gpsA (Q5YRY6)
- Nostoc sp. (strain PCC 7120 / SAG 25.82 / UTEX 2576): gpsA (Q8YWC2)
- Novosphingobium aromaticivorans (strain ATCC 700278 / DSM 12444 / CCUG 56034 / CIP 105152 / NBRC 16084 / F199): gpsA (Q2G4K3)
- Oceanobacillus iheyensis (strain DSM 14371 / CIP 107618 / JCM 11309 / KCTC 3954 / HTE831): gpsA (Q8EQA9)
- Oleidesulfovibrio alaskensis (strain ATCC BAA-1058 / DSM 17464 / G20) (Desulfovibrio alaskensis): gpsA (Q30WH4)
- Onion yellows phytoplasma (strain OY-M): gpsA (P61745)
- Orientia tsutsugamushi (strain Boryong) (Rickettsia tsutsugamushi): gpsA (A5CE97)
- Orientia tsutsugamushi (strain Ikeda) (Rickettsia tsutsugamushi): gpsA (B3CSW2)
- Paraburkholderia phymatum (strain DSM 17167 / CIP 108236 / LMG 21445 / STM815) (Burkholderia phymatum): gpsA (B2JC99)
- Paraburkholderia phytofirmans (strain DSM 17436 / LMG 22146 / PsJN) (Burkholderia phytofirmans): gpsA (B2SX19)
- Paraburkholderia xenovorans (strain LB400): gpsA (Q146B6)
- Paracidovorax citrulli (strain AAC00-1) (Acidovorax citrulli): gpsA (A1TTW1)
- Paracoccus denitrificans (strain Pd 1222): gpsA (A1B3J7)
- Parafrankia sp. (strain EAN1pec): gpsA (A8L577)
- Paramagnetospirillum magneticum (strain ATCC 700264 / AMB-1) (Magnetospirillum magneticum): gpsA (Q2W015)
- Parvibaculum lavamentivorans (strain DS-1 / DSM 13023 / NCIMB 13966): gpsA (A7HST0)
- Pasteurella multocida (strain Pm70): gpsA (Q9CL17)
- Paucimonas lemoignei (Pseudomonas lemoignei): gpsA (Q59680)
- Pectobacterium atrosepticum (strain SCRI 1043 / ATCC BAA-672) (Erwinia carotovora subsp. atroseptica): gpsA (Q6DAT0)
- Pectobacterium carotovorum subsp. carotovorum (strain PC1): gpsA (C6DIA2)
- Pediococcus pentosaceus (strain ATCC 25745 / CCUG 21536 / LMG 10740 / 183-1w): gpsA (Q03GY3)
- Pelodictyon phaeoclathratiforme (strain DSM 5477 / BU-1): gpsA (B4SGX6)
- Pelotomaculum thermopropionicum (strain DSM 13744 / JCM 10971 / SI): gpsA (A5D1U4)
- Petrotoga mobilis (strain DSM 10674 / SJ95): gpsA (A9BHX5)
- Photobacterium profundum (strain SS9): gpsA (Q6LVK9)
- Photorhabdus laumondii subsp. laumondii (strain DSM 15139 / CIP 105565 / TT01) (Photorhabdus luminescens subsp. laumondii): gpsA (Q7MY54)
- Phytoplasma australiense: gpsA (B1VAP5)
- Phytoplasma mali (strain AT): gpsA (B3R0E3)
- Polaromonas naphthalenivorans (strain CJ2): gpsA (A1VKS0)
- Polaromonas sp. (strain JS666 / ATCC BAA-500): gpsA (Q12F46)
- Polynucleobacter asymbioticus (strain DSM 18221 / CIP 109841 / QLW-P1DMWA-1) (Polynucleobacter necessarius subsp. asymbioticus): gpsA (A4T092)
- Polynucleobacter necessarius subsp. necessarius (strain STIR1): gpsA (B1XS88)
- Prosthecochloris aestuarii (strain DSM 271 / SK 413): gpsA (B4S674)
- Protochlamydia amoebophila (strain UWE25): gpsA (Q6MF42)
- Pseudoalteromonas translucida (strain TAC 125): gpsA (Q3IIE0)
- Pseudomonas aeruginosa (strain ATCC 15692 / DSM 22644 / CIP 104116 / JCM 14847 / LMG 12228 / 1C / PRS 101 / PAO1): gpsA (Q9I3A8)
- Pseudomonas aeruginosa (strain LESB58): gpsA (B7UVA7)
- Pseudomonas aeruginosa (strain UCBPP-PA14): gpsA (Q02K99)
- Pseudomonas entomophila (strain DSM 28517 / CCUG 61470 / CECT 7985 / L48): gpsA (Q1I7N0)
- Pseudomonas fluorescens (strain ATCC BAA-477 / NRRL B-23932 / Pf-5): gpsA (Q4KFW6)
- Pseudomonas fluorescens (strain Pf0-1): gpsA (Q3K8F9)
- Pseudomonas fluorescens (strain SBW25): gpsA (C3K747)
- Pseudomonas paraeruginosa (strain DSM 24068 / PA7) (Pseudomonas aeruginosa (strain PA7)): gpsA (A6V7H8)
- Pseudomonas putida (strain ATCC 47054 / DSM 6125 / CFBP 8728 / NCIMB 11950 / KT2440): gpsA (Q88FC9)
- Pseudomonas putida (strain ATCC 700007 / DSM 6899 / JCM 31910 / BCRC 17059 / LMG 24140 / F1): gpsA (A5W144)
- Pseudomonas putida (strain GB-1): gpsA (B0KNV2)
- Pseudomonas putida (strain W619): gpsA (B1JAT7)
- Pseudomonas savastanoi pv. phaseolicola (strain 1448A / Race 6) (Pseudomonas syringae pv. phaseolicola (strain 1448A / Race 6)): gpsA (Q48K59)
- Pseudomonas syringae pv. syringae (strain B728a): gpsA (Q4ZUV7)
- Pseudomonas syringae pv. tomato (strain ATCC BAA-871 / DC3000): gpsA (Q883Y4)
- Psychrobacter arcticus (strain DSM 17307 / VKM B-2377 / 273-4): gpsA (Q4FS72)
- Psychrobacter cryohalolentis (strain ATCC BAA-1226 / DSM 17306 / VKM B-2378 / K5): gpsA (Q1QBS6)
- Psychromonas ingrahamii (strain DSM 17664 / CCUG 51855 / 37): gpsA (A1SZH9)
- Ralstonia nicotianae (strain ATCC BAA-1114 / GMI1000) (Ralstonia solanacearum): gpsA (Q8Y2H9)
- Rhizobium etli (strain ATCC 51251 / DSM 11541 / JCM 21823 / NBRC 15573 / CFN 42): gpsA (Q2K3D8)
- Rhizobium etli (strain CIAT 652): gpsA (B3PQA3)
- Rhizobium johnstonii (strain DSM 114642 / LMG 32736 / 3841) (Rhizobium leguminosarum bv. viciae): gpsA (Q1MAQ9)
- Rhizobium leguminosarum bv. trifolii (strain WSM2304): gpsA (B5ZTC4)
- Rhizobium meliloti (strain 1021) (Ensifer meliloti) (Sinorhizobium meliloti): gpsA (Q9R9L6)
- Rhodococcus jostii (strain RHA1): gpsA1 (Q0SE35), gpsA2 (Q0S2F8)
- Rhodopseudomonas palustris (strain ATCC BAA-98 / CGA009): gpsA (P61746)
- Rhodopseudomonas palustris (strain BisA53): gpsA (Q07VK7)
- Rhodopseudomonas palustris (strain BisB18): gpsA (Q21DB2)
- Rhodopseudomonas palustris (strain BisB5): gpsA (Q13DY0)
- Rhodopseudomonas palustris (strain HaA2): gpsA (Q2J3D3)
- Rhodopseudomonas palustris (strain TIE-1): gpsA (B3Q866)
- Rhodospirillum rubrum (strain ATCC 11170 / ATH 1.1.1 / DSM 467 / LMG 4362 / NCIMB 8255 / S1): gpsA (Q2RND0)
- Rickettsia africae (strain ESF-5): gpsA (C3PNH2)
- Rickettsia akari (strain Hartford): gpsA (A8GNH3)
- Rickettsia bellii (strain OSU 85-389): gpsA (A8GUW7)
- Rickettsia bellii (strain RML369-C): gpsA (Q1RH58)
- Rickettsia conorii (strain ATCC VR-613 / Malish 7): gpsA (Q92I05)
- Rickettsia felis (strain ATCC VR-1525 / URRWXCal2) (Rickettsia azadi): gpsA (Q4ULP5)
- Rickettsia massiliae (strain Mtu5): gpsA (A8F1L7)
- Rickettsia prowazekii (strain Madrid E): gpsA (Q9ZDA0)
- Rickettsia rickettsii (strain Iowa): gpsA (B0BXL6)
- Rickettsia rickettsii (strain Sheila Smith): gpsA (A8GS50)
- Rickettsia typhi (strain ATCC VR-144 / Wilmington): gpsA (Q68WT6)
- Roseobacter denitrificans (strain ATCC 33942 / OCh 114) (Erythrobacter sp. (strain OCh 114)) (Roseobacter denitrificans): gpsA (Q16CW4)
- Ruegeria pomeroyi (strain ATCC 700808 / DSM 15171 / DSS-3) (Silicibacter pomeroyi): gpsA (Q5LLR6)
- Ruegeria sp. (strain TM1040) (Silicibacter sp.): gpsA (Q1GCQ4)
- Ruthia magnifica subsp. Calyptogena magnifica: gpsA (A1AXJ0)
- Saccharophagus degradans (strain 2-40 / ATCC 43961 / DSM 17024): gpsA (Q21IX1)
- Salinibacter ruber (strain DSM 13855 / M31): gpsA1 (Q2S2I4), gpsA2 (Q2S2H6)
- Salmonella agona (strain SL483): gpsA (B5EXB5)
- Salmonella arizonae (strain ATCC BAA-731 / CDC346-86 / RSK2980): gpsA (A9MKR6)
- Salmonella choleraesuis (strain SC-B67): gpsA (Q57ID3)
- Salmonella dublin (strain CT_02021853): gpsA (B5FLH8)
- Salmonella enteritidis PT4 (strain P125109): gpsA (B5R5D3)
- Salmonella gallinarum (strain 287/91 / NCTC 13346): gpsA (B5RGH8)
- Salmonella heidelberg (strain SL476): gpsA (B4T993)
- Salmonella newport (strain SL254): gpsA (B4SXB1)
- Salmonella paratyphi A (strain AKU_12601): gpsA (B5BHY3)
- Salmonella paratyphi A (strain ATCC 9150 / SARB42): gpsA (Q5PBZ6)
- Salmonella paratyphi B (strain ATCC BAA-1250 / SPB7): gpsA (A9MVK2)
- Salmonella paratyphi C (strain RKS4594): gpsA (C0Q1U2)
- Salmonella schwarzengrund (strain CVM19633): gpsA (B4TZV1)
- Salmonella typhi: gpsA (P0A1P3)
- Salmonella typhimurium (strain LT2 / SGSC1412 / ATCC 700720): gpsA (P0A1P2)
- Serratia marcescens: gpsA (Q8KRM1)
- Serratia proteamaculans (strain 568): gpsA (A8GLB8)
- Shewanella amazonensis (strain ATCC BAA-1098 / SB2B): gpsA (A1S1L9)
- Shewanella baltica (strain OS155 / ATCC BAA-1091): gpsA (A3DAM7)
- Shewanella baltica (strain OS185): gpsA (A6WHD0)
- Shewanella baltica (strain OS195): gpsA (A9KUC1)
- Shewanella baltica (strain OS223): gpsA (B8E3F7)
- Shewanella denitrificans (strain OS217 / ATCC BAA-1090 / DSM 15013): gpsA (Q12HV8)
- Shewanella frigidimarina (strain NCIMB 400): gpsA (Q07VX1)
- Shewanella halifaxensis (strain HAW-EB4): gpsA (B0TLE9)
- Shewanella loihica (strain ATCC BAA-1088 / PV-4): gpsA (A3QJM1)
- Shewanella oneidensis (strain ATCC 700550 / JCM 31522 / CIP 106686 / LMG 19005 / NCIMB 14063 / MR-1): gpsA (Q8EKN9)
- Shewanella pealeana (strain ATCC 700345 / ANG-SQ1): gpsA (A8HAD7)
- Shewanella piezotolerans (strain WP3 / JCM 13877): gpsA (B8CGT3)
- Shewanella putrefaciens (strain CN-32 / ATCC BAA-453): gpsA (A4Y1E6)
- Shewanella sediminis (strain HAW-EB3): gpsA (A8G1U6)
- Shewanella sp. (strain ANA-3): gpsA (A0KR80)
- Shewanella sp. (strain MR-4): gpsA (Q0HP88)
- Shewanella sp. (strain MR-7): gpsA (Q0I0Q3)
- Shewanella sp. (strain W3-18-1): gpsA (A1RQ92)
- Shewanella woodyi (strain ATCC 51908 / MS32): gpsA (B1KQ10)
- Shigella boydii serotype 18 (strain CDC 3083-94 / BS512): gpsA (B2U5C7)
- Shigella boydii serotype 4 (strain Sb227): gpsA (Q31V13)
- Shigella dysenteriae serotype 1 (strain Sd197): gpsA (Q329P6)
- Shigella flexneri: gpsA (P0A6T0)
- Shigella flexneri serotype 5b (strain 8401): gpsA (Q0SYD4)
- Shigella sonnei (strain Ss046): gpsA (Q3YVX3)
- Shouchella clausii (strain KSM-K16) (Alkalihalobacillus clausii): gpsA (Q5WGU2)
- Sinorhizobium fredii (strain NBRC 101917 / NGR234): gpsA (C3MAF3)
- Sodalis glossinidius (strain morsitans): gpsA (Q2NQW6)
- Solidesulfovibrio magneticus (strain ATCC 700980 / DSM 13731 / RS-1) (Desulfovibrio magneticus): gpsA (C4XLT6)
- Sphingopyxis alaskensis (strain DSM 13593 / LMG 18877 / RB2256) (Sphingomonas alaskensis): gpsA1 (Q1GP43), gpsA2 (Q1GWP9)
- Staphylococcus aureus (strain COL): gpsA (Q5HFU9)
- Staphylococcus aureus (strain JH1): gpsA (A6U1U2)
- Staphylococcus aureus (strain JH9): gpsA (A5IT02)
- Staphylococcus aureus (strain MRSA252): gpsA (Q6GGT7)
- Staphylococcus aureus (strain MSSA476): gpsA (Q6G989)
- Staphylococcus aureus (strain MW2): gpsA (Q8NWM9)
- Staphylococcus aureus (strain Mu3 / ATCC 700698): gpsA (A7X2I0)
- Staphylococcus aureus (strain Mu50 / ATCC 700699): gpsA (P64190)
- Staphylococcus aureus (strain N315): gpsA (P64191)
- Staphylococcus aureus (strain NCTC 8325 / PS 47): gpsA (Q2FYG1)
- Staphylococcus aureus (strain Newman): gpsA (A6QH23)
- Staphylococcus aureus (strain USA300 / TCH1516): gpsA (A8Z453)
- Staphylococcus aureus (strain USA300): gpsA (Q2FGW8)
- Staphylococcus aureus (strain bovine RF122 / ET3-1): gpsA (Q2YY82)
- Staphylococcus carnosus (strain TM300): gpsA (B9DNV8)
- Staphylococcus epidermidis (strain ATCC 12228 / FDA PCI 1200): gpsA (Q8CP63)
- Staphylococcus epidermidis (strain ATCC 35984 / DSM 28319 / BCRC 17069 / CCUG 31568 / BM 3577 / RP62A): gpsA (Q5HP71)
- Staphylococcus haemolyticus (strain JCSC1435): gpsA (Q4L6H9)
- Staphylococcus saprophyticus subsp. saprophyticus (strain ATCC 15305 / DSM 20229 / NCIMB 8711 / NCTC 7292 / S-41): gpsA (Q49XS8)
- Stenotrophomonas maltophilia (strain K279a): gpsA (B2FHD8)
- Stenotrophomonas maltophilia (strain R551-3): gpsA (B4SSF9)
- Streptococcus agalactiae serotype III (strain NEM316): gpsA (Q8E6W6)
- Streptococcus agalactiae serotype Ia (strain ATCC 27591 / A909 / CDC SS700): gpsA (Q3K2X7)
- Streptococcus agalactiae serotype V (strain ATCC BAA-611 / 2603 V/R): gpsA (Q8E1E8)
- Streptococcus equi subsp. equi (strain 4047): gpsA (C0M6I2)
- Streptococcus equi subsp. zooepidemicus (strain H70): gpsA (C0MFI2)
- Streptococcus equi subsp. zooepidemicus (strain MGCS10565): gpsA (B4U0Q8)
- Streptococcus gordonii (strain Challis / ATCC 35105 / BCRC 15272 / CH1 / DL1 / V288): gpsA (A8AUM5)
- Streptococcus mutans serotype c (strain ATCC 700610 / UA159): gpsA (Q93D83)
- Streptococcus pneumoniae (strain 70585): gpsA (C1CAR8)
- Streptococcus pneumoniae (strain ATCC 700669 / Spain 23F-1): gpsA (B8ZPL4)
- Streptococcus pneumoniae (strain ATCC BAA-255 / R6): gpsA (Q8DN59)
- Streptococcus pneumoniae (strain CGSP14): gpsA (B2IN10)
- Streptococcus pneumoniae (strain Hungary19A-6): gpsA (B1I9F8)
- Streptococcus pneumoniae (strain JJA): gpsA (C1CH20)
- Streptococcus pneumoniae (strain P1031): gpsA (C1CN37)
- Streptococcus pneumoniae (strain Taiwan19F-14): gpsA (C1CTZ5)
- Streptococcus pneumoniae serotype 19F (strain G54): gpsA (B5E399)
- Streptococcus pneumoniae serotype 2 (strain D39 / NCTC 7466): gpsA (Q04I82)
- Streptococcus pneumoniae serotype 4 (strain ATCC BAA-334 / TIGR4): gpsA (Q97NF1)
- Streptococcus pyogenes serotype M1: gpsA (P68887)
- Streptococcus pyogenes serotype M12 (strain MGAS2096): gpsA (Q1JDQ0)
- Streptococcus pyogenes serotype M12 (strain MGAS9429): gpsA (Q1JNL6)
- Streptococcus pyogenes serotype M18 (strain MGAS8232): gpsA (P68889)
- Streptococcus pyogenes serotype M2 (strain MGAS10270): gpsA (Q1JIR5)
- Streptococcus pyogenes serotype M28 (strain MGAS6180): gpsA (Q48VF4)
- Streptococcus pyogenes serotype M3 (strain ATCC BAA-595 / MGAS315): gpsA (P0DB22)
- Streptococcus pyogenes serotype M3 (strain SSI-1): gpsA (P0DB23)
- Streptococcus pyogenes serotype M4 (strain MGAS10750): gpsA (Q1J8M2)
- Streptococcus pyogenes serotype M49 (strain NZ131): gpsA (B5XJM4)
- Streptococcus pyogenes serotype M5 (strain Manfredo): gpsA (A2RCE5)
- Streptococcus pyogenes serotype M6 (strain ATCC BAA-946 / MGAS10394): gpsA (Q5XE03)
- Streptococcus sanguinis (strain SK36): gpsA (A3CQT0)
- Streptococcus suis (strain 05ZYH33): gpsA (A4VY17)
- Streptococcus suis (strain 98HAH33): gpsA (A4W4A9)
- Streptococcus thermophilus (strain ATCC BAA-250 / LMG 18311): gpsA (Q5M2J1)
- Streptococcus thermophilus (strain ATCC BAA-491 / LMD-9): gpsA (Q03IN5)
- Streptococcus thermophilus (strain CNRZ 1066): gpsA (Q5LXY7)
- Streptococcus uberis (strain ATCC BAA-854 / 0140J): gpsA (B9DVX9)
- Streptomyces avermitilis (strain ATCC 31267 / DSM 46492 / JCM 5070 / NBRC 14893 / NCIMB 12804 / NRRL 8165 / MA-4680): gpsA (Q82JS4)
- Streptomyces coelicolor (strain ATCC BAA-471 / A3(2) / M145): gpsA (Q9ZBS0)
- Streptomyces griseus subsp. griseus (strain JCM 4626 / CBS 651.72 / NBRC 13350 / KCC S-0626 / ISP 5235): gpsA (B1VYZ6)
- Sulfurihydrogenibium sp. (strain YO3AOP1): gpsA (B2V656)
- Sulfurimonas denitrificans (strain ATCC 33889 / DSM 1251) (Thiomicrospira denitrificans (strain ATCC 33889 / DSM 1251)): gpsA (Q30QX3)
- Symbiobacterium thermophilum (strain DSM 24528 / JCM 14929 / IAM 14863 / T): gpsA (Q67NS7)
- Synechococcus elongatus (strain ATCC 33912 / PCC 7942 / FACHB-805) (Anacystis nidulans R2): gpsA (Q935Z2)
- Synechococcus sp. (strain JA-2-3B'a(2-13)) (Cyanobacteria bacterium Yellowstone B-Prime): gpsA (Q2JPE4)
- Synechococcus sp. (strain JA-3-3Ab) (Cyanobacteria bacterium Yellowstone A-Prime): gpsA (Q2JX02)
- Synechococcus sp. (strain RCC307): gpsA (A5GTA8)
- Synechocystis sp. (strain ATCC 27184 / PCC 6803 / Kazusa): gpsA (P73033)
- Syntrophobacter fumaroxidans (strain DSM 10017 / MPOB): gpsA (A0LLR7)
- Syntrophomonas wolfei subsp. wolfei (strain DSM 2245B / Goettingen): gpsA (Q0AXC3)
- Syntrophotalea carbinolica (strain DSM 2380 / NBRC 103641 / GraBd1) (Pelobacter carbinolicus): gpsA (Q3A8M2)
- Teredinibacter turnerae (strain ATCC 39867 / T7901): gpsA (C5BL79)
- Thermoanaerobacter pseudethanolicus (strain ATCC 33223 / 39E) (Clostridium thermohydrosulfuricum): gpsA (B0K8N5)
- Thermoanaerobacter sp. (strain X514): gpsA (B0K3E2)
- Thermobifida fusca (strain YX): gpsA (Q47S98)
- Thermosynechococcus vestitus (strain NIES-2133 / IAM M-273 / BP-1): gpsA (Q8DH49)
- Thermotoga sp. (strain RQ2): gpsA (A0A0F6AK91)
- Thermus thermophilus (strain ATCC 27634 / DSM 579 / HB8): gpsA (Q5SHJ0)
- Thermus thermophilus (strain ATCC BAA-163 / DSM 7039 / HB27): gpsA (P61747)
- Thioalkalivibrio sulfidiphilus (strain HL-EbGR7): gpsA (B8GR94)
- Thiobacillus denitrificans (strain ATCC 25259 / T1): gpsA (Q3SG93)
- Tolumonas auensis (strain DSM 9187 / NBRC 110442 / TA 4): gpsA (C4LA09)
- Treponema denticola (strain ATCC 35405 / DSM 14222 / CIP 103919 / JCM 8153 / KCTC 15104): gpsA (P61748)
- Treponema pallidum (strain DSM 117211 / Nichols): gpsA (O83973)
- Treponema pallidum subsp. pallidum (strain SS14): gpsA (B2S4P6)
- Trichlorobacter lovleyi (strain ATCC BAA-1151 / DSM 17278 / SZ) (Geobacter lovleyi): gpsA (B3E9A1)
- Trichormus variabilis (strain ATCC 29413 / PCC 7937) (Anabaena variabilis): gpsA (Q3MDZ9)
- Tropheryma whipplei (strain TW08/27) (Whipple's bacillus): gpsA (Q83I37)
- Tropheryma whipplei (strain Twist) (Whipple's bacillus): gpsA (Q83G27)
- Variovorax paradoxus (strain S110): gpsA (C5CWV5)
- Verminephrobacter eiseniae (strain EF01-2): gpsA (A1WDX8)
- Vesicomyosocius okutanii subsp. Calyptogena okutanii (strain HA): gpsA (A5CVT6)
- Vibrio campbellii (strain ATCC BAA-1116): gpsA (A7MX60)
- Vibrio cholerae serotype O1 (strain ATCC 39315 / El Tor Inaba N16961): gpsA (Q9KNT0)
- Vibrio cholerae serotype O1 (strain ATCC 39541 / Classical Ogawa 395 / O395): gpsA (A5F502)
- Vibrio cholerae serotype O1 (strain M66-2): gpsA (C3LRW2)
- Vibrio parahaemolyticus serotype O3:K6 (strain RIMD 2210633): gpsA (Q87KZ2)
- Vibrio vulnificus (strain CMCP6): gpsA (Q8DCW4)
- Vibrio vulnificus (strain YJ016): gpsA (Q7MGY7)
- Wigglesworthia glossinidia brevipalpis: gpsA (Q8D216)
- Wolbachia pipientis subsp. Culex pipiens (strain wPip): gpsA (B3CLC5)
- Wolbachia pipientis wMel: gpsA (P61749)
- Wolbachia sp. subsp. Brugia malayi (strain TRS): gpsA (Q5GS39)
- Wolbachia sp. subsp. Drosophila simulans (strain wRi): gpsA (C0R3K2)
- Wolinella succinogenes (strain ATCC 29543 / DSM 1740 / CCUG 13145 / JCM 31913 / LMG 7466 / NCTC 11488 / FDC 602W) (Vibrio succinogenes): gpsA (Q7M7Y3)
- Xanthomonas campestris pv. campestris (strain 8004): gpsA (Q4V072)
- Xanthomonas campestris pv. campestris (strain ATCC 33913 / DSM 3586 / NCPPB 528 / LMG 568 / P 25): gpsA (Q8PDY0)
- Xanthomonas campestris pv. campestris (strain B100): gpsA (B0RLW9)
- Xanthomonas citri pv. citri (strain 306): gpsA (Q8PQU9)
- Xanthomonas euvesicatoria pv. vesicatoria (strain 85-10) (Xanthomonas campestris pv. vesicatoria): gpsA (Q3BZ75)
- Xanthomonas oryzae pv. oryzae (strain KACC10331 / KXO85): gpsA (Q5GV21)
- Xanthomonas oryzae pv. oryzae (strain MAFF 311018): gpsA (Q2NYA5)
- Xylella fastidiosa (strain 9a5c): gpsA (Q9PCH7)
- Xylella fastidiosa (strain M12): gpsA (B0U2T8)
- Xylella fastidiosa (strain M23): gpsA (B2I5B4)
- Xylella fastidiosa (strain Temecula1 / ATCC 700964): gpsA (Q87CK3)
- Yersinia enterocolitica serotype O:8 / biotype 1B (strain NCTC 13174 / 8081): gpsA (A1JHY5)
- Yersinia pestis: gpsA (Q8ZJM6)
- Yersinia pestis (strain Pestoides F): gpsA (A4TSB8)
- Yersinia pestis bv. Antiqua (strain Angola): gpsA (A9R691)
- Yersinia pestis bv. Antiqua (strain Antiqua): gpsA (Q1C286)
- Yersinia pestis bv. Antiqua (strain Nepal516): gpsA (Q1CD21)
- Yersinia pseudotuberculosis serotype I (strain IP32953): gpsA (Q66GB8)
- Yersinia pseudotuberculosis serotype IB (strain PB1/+): gpsA (B2JYQ1)
- Yersinia pseudotuberculosis serotype O:1b (strain IP 31758): gpsA (A7FCV2)
- Yersinia pseudotuberculosis serotype O:3 (strain YPIII): gpsA (B1JQV5)
- Zymomonas mobilis subsp. mobilis (strain ATCC 31821 / ZM4 / CP4): gpsA (Q5NL81)

This is EC 1.1.1.94, glycerol-3-phosphate dehydrogenase [NAD(P)(+)].
Other names: glycerol 3-phosphate dehydrogenase (NAD(P)); glycerol 3-phosphate dehydrogenase (NADP); glycerol phosphate dehydrogenase (nicotinamide adenine dinucleotide (phosphate)); L-glycerol-3-phosphate:NAD(P) oxidoreductase
Class: Oxidoreductases (EC 1.-.-.-) > Acting on the CH-OH group of donors (EC 1.1.-.-) > With NAD(+) or NADP(+) as acceptor (EC 1.1.1.-)
Comments:
- The enzyme from Escherichia coli shows specificity for the B side of NADPH. (part 2 of 2)
